Automatic matches of the figure's words to Homo sapiens gene names (unchecked): IGF1R, NTSR1, EGR1

Caption: The NTS/NTSR1 signaling pathway mediates the occurrence and development of breast cancer.
Paper: The molecular mechanism of chronic stress affecting the occurrence and development of breast cancer and potential drug therapy. Hui-min Liu, et al. Transl Oncol. 2022 Jan;15(1):101281. PMC8652015, F4
Pathway figure: Molecular mechanism of chronic stress affecting the occurrence and development of breast cancer and potential drug therapy
